3-N-methylspiperone
Rattus norvegicus, Comparative Toxicogenomics Database, MeSH C039167

3-N-methylspiperone binds to protein:
- Drd3, Drd4 (PMID 10215675)
- Drd2 (PMID 9109525)

Interactions in context:
- Aluminum inhibits the reaction [3-N-methylspiperone binds to DRD2 protein] (PMID 9109525)
- Cadmium inhibits the reaction [3-N-methylspiperone binds to DRD2 protein] (PMID 9109525)
- Copper inhibits the reaction [3-N-methylspiperone binds to DRD2 protein] (PMID 9109525)
- Gadolinium inhibits the reaction [3-N-methylspiperone binds to DRD2 protein] (PMID 9109525)
- Lanthanum inhibits the reaction [3-N-methylspiperone binds to DRD2 protein] (PMID 9109525)
- Zinc Acetate inhibits the reaction [3-N-methylspiperone binds to DRD2 protein] (PMID 9109525)
- zinc chloride inhibits the reaction [3-N-methylspiperone binds to DRD2 protein] (PMID 9109525)
- Zinc Sulfate inhibits the reaction [3-N-methylspiperone binds to DRD2 protein] (PMID 9109525)
- Cadmium inhibits the reaction [3-N-methylspiperone binds to DRD3 protein] (PMID 10215675)
- Copper inhibits the reaction [3-N-methylspiperone binds to DRD3 protein] (PMID 10215675)
- Gold inhibits the reaction [3-N-methylspiperone binds to DRD3 protein] (PMID 10215675)
- Mercury inhibits the reaction [3-N-methylspiperone binds to DRD3 protein] (PMID 10215675)
- Silver inhibits the reaction [3-N-methylspiperone binds to DRD3 protein] (PMID 10215675)
- Zinc inhibits the reaction [3-N-methylspiperone binds to DRD3 protein] (PMID 10215675)
- Cadmium inhibits the reaction [3-N-methylspiperone binds to DRD4 protein] (PMID 10215675)
- Copper inhibits the reaction [3-N-methylspiperone binds to DRD4 protein] (PMID 10215675)
- Gold inhibits the reaction [3-N-methylspiperone binds to DRD4 protein] (PMID 10215675)
- Mercury inhibits the reaction [3-N-methylspiperone binds to DRD4 protein] (PMID 10215675)
- Silver inhibits the reaction [3-N-methylspiperone binds to DRD4 protein] (PMID 10215675)
- Zinc inhibits the reaction [3-N-methylspiperone binds to DRD4 protein] (PMID 10215675)
